Receptor: PCDHGB7
Organism: Homo sapiens
Protein name: Protocadherin gamma-B7

Ligands in cell-cell communication lists:
PCDHGB7 (Protocadherin gamma-B7): listed by CellChatDB v2, ConnectomeDB2025; PCDH signalling; cell-cell contact; inferred from the human pair; PMID 35253643, 32694982, 25171406
PCDHA10 (Protocadherin alpha-10): listed by NicheNet v2
PCDHA2 (Protocadherin alpha-2): listed by NicheNet v2